EC 1.8.5.2: thiosulfate dehydrogenase (quinone)

Other names: thiosulfate:quinone oxidoreductase; thiosulfate oxidoreductase, tetrathionate-forming; TQO
Class: Oxidoreductases (EC 1.-.-.-) > Acting on a sulfur group of donors (EC 1.8.-.-) > With a quinone or similar compound as acceptor (EC 1.8.5.-)
Reaction catalysed:
- 6-decylubiquinone + 2 thiosulfate = 6-decylubiquinol + tetrathionate
Rhea reactions: 6-decylubiquinone + 2 thiosulfate = 6-decylubiquinol + tetrathionate (RHEA:10936)
Comments:
- The reaction can also proceed with ferricyanide as the electron acceptor, but more slowly.
- Unlike EC 1.8.2.2, this enzyme cannot utilize cytochrome c as an acceptor.

Swiss-Prot proteins (2 in 1 organisms):
- Acidianus ambivalens (Desulfurolobus ambivalens): doxA (P97224), doxD (P97207)
